F35C8.5, Protein F35C8.5 (Caenorhabditis elegans)
=================================================

Lipid-related gene in the LIPID MAPS Proteome Database (LMP007818). Gene ID 185268. UniProt Q20027.

Synonyms: CELE_F35C8.5
EC Number: 1.14.99.-;
Cofactor: Name=Fe cation; Xref=ChEBI:CHEBI:24875; Evidence= ;
Cofactor: Name=Fe cation; Xref=ChEBI:CHEBI:24875; Evidence={ECO:0000250};
Function: Probable sterol desaturase
Function: Probable sterol desaturase. {ECO:0000250}.
Similarity: Belongs to the sterol desaturase family
Similarity: Belongs to the sterol desaturase family. {ECO:0000305}.
Subcellular Location: Membrane {ECO:0000305}; Multi-pass membrane protein {ECO:0000305}.
Subcellular Location: Membrane ; Multi-pass membrane protein .
Reactome pathways: Bile acid and bile salt metabolism; Metabolism; Metabolism of lipids and lipoproteins; Synthesis of bile acids and bile salts
GO function: iron ion binding (IEA); oxidoreductase activity (IEA)
GO process: fatty acid biosynthetic process (IEA); sterol biosynthetic process (IEA)
GO component: integral component of membrane (IEA)
Domains: Fatty_acid_hydroxylase